MNXR103536: 4A-Hydroxytetrahydrobiopterin Dehydratase

Reaction: (4aS,6R)-4a-hydroxy-L-erythro-5,6,7,8-tetrahydrobiopterin = O2'-4a-cyclic-tetrahydrobiopterin + H2O
Mass and charge balanced.

The same reaction in each source database:
- BiGG RE1709C (4A-Hydroxytetrahydrobiopterin Dehydratase): H2O H2O + O2'-4a-cyclic-tetrahydrobiopterin = Tetrahydrobiopterin-4a-carbinolamine
- BiGG RE1709N (4A-Hydroxytetrahydrobiopterin Dehydratase): H2O H2O + O2'-4a-cyclic-tetrahydrobiopterin = Tetrahydrobiopterin-4a-carbinolamine
- VMH RE1709C: 4a-hydroxytetrahydrobiopterin => Water + O2-4a-cyclic-tetrahydrobiopterin
- VMH RE1709N: 4a-hydroxytetrahydrobiopterin => Water + O2-4a-cyclic-tetrahydrobiopterin
